Curated chemical-gene interactions, Comparative Toxicogenomics Database
Organism: Rattus norvegicus

Interactions in context:
- the compound binds to and results in decreased activity of TRPV1 protein (PMID 21098091)

Compound: N-(1-methyl-2-oxo-1,2,3,4-tetrahydro-7-quinolyl)-2-((2-methylpyrrolidin-1-yl)methyl)biphenyl-4-carboxamide (MeSH C557644)
